Pathway figure: The sequence of seven metabolic steps in the shikimate pathway, from phosphoenolpyruvate and erythrose 4-phosphate to chorismate, adapted from the site: http://www.chem.qmul.ac.uk/iubmb/enzyme/reaction/misc/shikim.html
Paper: SKPDB: a structural database of shikimate pathway enzymes. Helen A Arcuri, et al. BMC Bioinformatics. 2010;11:12-12. PMC2824673, F1
